Organism: Coxiella burnetii (strain Dugway 5J108-111)

Sub-pathway: glycine from L-serine
Step 1 of 1: Serine hydroxymethyltransferase, gene glyA (CBUD_0577), UniProt A9KBN4, EC 2.1.2.1
  (6R)-5,10-methylene-5,6,7,8-tetrahydrofolate + glycine + H2O = (6S)-5,6,7,8-tetrahydrofolate + L-serine [RHEA:15481]
  Cofactors: pyridoxal 5'-phosphate
  Location: Cytoplasm
  Evidence for the pathway: by sequence model

Pathway: glycine biosynthesis (amino-acid biosynthesis) in Coxiella burnetii (strain Dugway 5J108-111).
